# The G-protein-coupled receptor (GPCR) Family (TC 9.A.14) (part 3 of 4)

Transporter Classification Database family. Class 9: Incompletely Characterized Transport Systems; subclass 9.A: Recognized transporters of unknown biochemical mechanism. Superfamily: Transporter-Opsin-G protein-coupled receptor (TOG) Superfamily. 217 transport systems.

9.A.14.10.5  G-protein coupled receptor, NPSR1, for neuropeptide S (NPS) and promotes mobilization of intracellular Ca2+ stores (Bernier et al. 2006). It also inhibits cell growth in response to NPS binding (Vendelin et al. 2005). It is involved in the pathogenesis of asthma and other IgE-mediated diseases (Xu et al. 2004; Bernier et al. 2006).
  Example: NPSR1 of Homo sapiens
  Protein: NPSR1 (Q6W5P4) - Neuropeptide S receptor - Homo sapiens (Human) - 7 TMS - Cytoplasm

9.A.14.10.6  Arginine vasotocin receptor of 419 aas and 7 TMSs (Kang et al. 2019). The vasotocin receptor family is homologous to mammalian vasopressin G-protein coupled receptors (Jayanthi et al. 2014).It controls water flow via aquaporin-2 in the kidney (Yang et al. 2004).
  Example: Arginine vasotocin receptor of Gallus gallus
  Protein: AVPR1A (A8CWP8) - Arginine vasopressin receptor 1A - Gallus gallus (Chicken) - 6 TMS - Cell membrane / Multi-pass membrane protein

9.A.14.11.1  G-protein-coupled receptor, GH10049p
  Example: GH10049p of Drosophila melanogaster (Q8MSJ2) [Animals]
  Protein: Q8MSJ2 - GH10049p - Drosophila melanogaster (Fruit fly) - 7 TMS
  Pfam: PF00003

9.A.14.11.2  G-protein-coupled receptor, GPCR, family C, group 5 member C, isoform a
  Example: GPCR of Homo sapiens (Q9NQ84) [Animals]
  Protein: GPRC5C (Q9NQ84) - G protein-coupled receptor family C group 5 member C - Homo sapiens (Human) - 7 TMS - Cell membrane / Multi-pass membrane protein
  PMIDs: 10945465, 11311935, 14702039, 16303743, 19054851, 16625196, 15489334, 18083107, 17389395, 17525332
  Pfam: PF00003

9.A.14.11.3  GPRC5B of 403 aas and 8 TMSs in a 1 + 7 TMS arrangement. It is a players in controlling brain oedema (brain volume regulation) (Passchier et al. 2023). Megalencephalic leukoencephalopathy with subcortical cysts (MLC) is the prototype. These findings shed light on the protein complex involved in astrocyte volume regulation and identify GPRC5B as novel potentially druggable target for treating brain oedema (asschier et al. 2023).
  Example: GPRC4B of Homo sapiens
  Protein: CAC00632.1 - GPRC5B protein - Homo sapiens - 8 TMS

9.A.14.12.1  Vomeronasal type-1 receptor 1 of 353 aas and 7 TMSs.
  Example: Vomeronasal type-1 receptor 1 of Homo sapiens (Q9GZP7) [Animals]
  Protein: VN1R1 (Q9GZP7) - Vomeronasal type-1 receptor 1 - Homo sapiens (Human) - 7 TMS - Cell membrane / Multi-pass membrane protein
  PMIDs: 10973240, 12826614, 14702039, 12044878, 15489334
  Pfam: PF03402

9.A.14.12.2  Vomeronasal 1 receptor of 300 aas and 7 TMSs.
  Example: Vomeronasal 1 receptor of Oryctolagus cuniculus
  Protein: NP_001160828 - NP_001160828.2 vomeronasal 1 receptor oryCunV1R1665 - Oryctolagus cuniculus - 7 TMS

9.A.14.12.3  Vomeronasal type-1 receptor 3-like of 321 aas and 7 TMSs.
  Example: Vomeronasal receptor of Cyprinodon variegatus
  Protein: XP_015230811.1 - PREDICTED: vomeronasal type-1 receptor 3-like - Cyprinodon variegatus - 7 TMS

9.A.14.12.4  Vomeronasal type-1 receptor of 341 aas and 7 TMSs.
  Example: Vomeronasal receptor of Equus asinus
  Protein: XP_014682163.1 - PREDICTED: LOW QUALITY PROTEIN: vomeronasal type-1 receptor 5 - Equus asinus - 7 TMS

9.A.14.13.1  Type-1a angiotensin II receptor of 395 aas and 7 or 8 TMSs, AGTR1(A and B), AT2R1, AT2R1B. A single mutation in the amphipahtic helix 8 enhances its transport and signalling (Zhu et al. 2015). It is a biomarker for endometriosis (EM), a common gynecological disorder that often leads to irregular menstruation and infertility (Jiang et al. 2022). Angiotensin II and Losartan-induced gene regulatory networks have been revealed using human urine-derived podocytes (Thimm et al. 2023).
  Example: Type-1 angiotensin II receptor of Homo sapiens (P30556) [Animals]
  Protein: AGTR1 (P30556) - Type-1 angiotensin II receptor - Homo sapiens (Human) - 7 TMS - Cell membrane / Multi-pass membrane protein
  Structures: 4YAY, 4ZUD, 6DO1, 6OS0, 6OS1, 6OS2
  PMIDs: 1378723, 1543512, 1567413, 1550596, 1508224, 8135787, 7792812, 15809376, 16116425
  Pfam: PF00001

9.A.14.13.2  Cysteinyl leukotriene receptor 1
  Example: Cysteinyl leukotriene receptor 1 of Homo sapiens (Q9Y271) [Animals]
  Protein: CYSLTR1 (Q9Y271) - Cysteinyl leukotriene receptor 1 - Homo sapiens (Human) - 7 TMS - Cell membrane / Multi-pass membrane protein
  Structures: 6RZ4, 6RZ5
  PMIDs: 10391245, 10462554, 14702039, 15772651, 15489334
  Pfam: PF00001

9.A.14.13.3  Platelet-activating factor receptor
  Example: Platelet-activating factor receptor of Homo sapiens (P25105) [Animals]
  Protein: PTAFR (P25105) - Platelet-activating factor receptor - Homo sapiens (Human) - 7 TMS - Cell membrane / Multi-pass membrane protein
  Structures: 5ZKP, 5ZKQ
  PMIDs: 1656963, 1657923, 1374385, 1322356, 1281995, 8383507, 14702039, 15489334, 16709866, 10391209
  Pfam: PF00001

9.A.14.13.4  G-protein coupled receptor 81, GPR81 or Hydroxycarboxylic acid receptor 1 (HCAR1), of 346 aas and 7 TMSs. It acts as a receptor for L-lactate and mediates its anti-lipolytic effect through a G(i)-protein-mediated pathway (Liu et al. 2009). Lactate inhibits lipolysis in fat cells through activation of the orphan G-protein-coupled receptor, GPR81. Lactate is generally associated with hypoxia, inflammation, viral infections, and tumors. It performs complex physiological roles by activating monocarboxylate transporter (MCT) or the G protein-coupled receptor GPR81 across the cell membrane. Lactate exerts immunosuppressive effects by regulating the functions of various immune cells (such as natural killer cells, T cells, dendritic cells, and monocytes) (Liu et al. 2024).
  Example: G-protein coupled receptor 81 of Homo sapiens (Q9BXC0) [Animals]
  Protein: HCAR1 (Q9BXC0) - Hydroxycarboxylic acid receptor 1 - Homo sapiens (Human) - 7 TMS - Cell membrane / Multi-pass membrane protein
  PMIDs: 11574155, 19047060, 14702039, 12044878, 16541075, 15489334, 21454438
  Pfam: PF00001

9.A.14.13.5  Leukotriene B4 receptor 1
  Example: Leukotriene B4 receptor 1 of Homo sapiens (Q15722) [Animals]
  Protein: LTB4R (Q15722) - Leukotriene B4 receptor 1 - Homo sapiens (Human) - 7 TMS - Cell membrane / Multi-pass membrane protein
  PMIDs: 8702478, 8558062, 9177352, 8921391, 10934229, 15489334, 12077128
  Pfam: PF00001

9.A.14.13.6  Melanin-concentrating hormone receptor 1
  Example: AnimalsMCHR1 of Homo sapiens
  Protein: MCHR1 (Q99705) - Melanin-concentrating hormone receptor 1 - Homo sapiens (Human) - 7 TMS - Cell membrane / Multi-pass membrane protein
  PMIDs: 10441476, 15941924, 15461802, 14702039, 10591208, 15489334, 8977118, 10421367, 16945926, 15166293, 15340116
  Pfam: PF00001

9.A.14.13.7  Mas-related G-protein coupled receptor member F (Mas-related gene F protein) (G-protein coupled receptor 140) (G-protein coupled receptor 168)AnimalsMRGPRF of Homo sapiens
  Protein: MRGPRF (Q96AM1) - Mas-related G protein-coupled receptor member F - Homo sapiens (Human) - 7 TMS - Cell membrane / Multi-pass membrane protein
  PMIDs: 14702039, 16303743, 15489334
  Pfam: PF00001

9.A.14.13.8  G-protein-coupled receptor GPR35. Agonists include the tryptophan metabolite kynurenic acid, the synthetic ligand zaprinast and two thiazolidinediones. Agonist activation involves TMSIII and is transduced via Galpha(1)(3) and beta-arrestin-2 (Jenkins et al. 2011). Specific GPR35 agonists should be developed for the treatment of ischemic diseases (Wyant et al. 2022). GPR35-expressing hematopoietic cells respond to the serotonin metabolite 5-hydroxyindoleacetic acid (5-HIAA). Sources of serotonin and 5-HIAA are platelets and mast cells. Multiple platelet and mast cell-derived mediators, including 5-HIAA, cooperate to promote neutrophil recruitment (De Giovanni et al. 2023).
  Example: GPR35 of Homo sapiens [Animals]
  Protein: GPR35 (Q9HC97) - G protein-coupled receptor 35 - Homo sapiens (Human) - 6 TMS - Cell membrane / Multi-pass membrane protein

9.A.14.13.9  Lysophosphatidic acid receptor 4 (LPA-4; G-protein receptor 23; purinoreceptor 9 (purinurgic receptor 9), P2Y9. The C-terminal tail directs the protein to the apical membrane of polarized epithelial cells (DuBose et al. 2013).
  Example: LPA-4 of Homo sapiens [Animals]
  Protein: LPAR4 (Q99677) - Lysophosphatidic acid receptor 4 - Homo sapiens (Human) - 7 TMS - Cell membrane / Multi-pass membrane protein

9.A.14.13.10  The apelin hormone receptor (angiotensin receptor; GPCR APJ; GPCR HC11) of 380 aas. The human apelin (77 aas) receptor is coupled to G proteins that inhibit adenylate cyclase activity. It plays a role in various processes in adults such as regulation of blood pressure, heart contractility, and heart failure. During heart formation, it acts as a receptor for elabela hormone (ELA). It influences cell movement during embryonic development and serves as an alternative coreceptor with CD4 for HIV-1 infection (Pauli et al. 2014); it may also be involved in the development of AIDS dementia. Elevated Na+ is a dynamic and reversible modulator of mitochondrial metabolism in the heart (Chung et al. 2024). The cardiac lipidome is also important to the progression of heart failure (Flori et al. 2025).
  Example: Apelin receptor of Homo sapiens [Animals]
  Protein: APLNR (P35414) - Apelin receptor - Homo sapiens (Human) - 7 TMS - Cell membrane / Multi-pass membrane protein
  Structures: 2LOT, 2LOU, 2LOV, 2LOW, 5VBL, 6KNM

9.A.14.13.11  Uncharacterized protein of 317 aas and 7 TMSs. Shows sequence similarity to proteins in 9.B.190.
  Example: UP of Danio rerio (Zebrafish) (Brachydanio rerio) [Animals]
  Protein: rxfp3.3a1 (F1QQH4) - Uncharacterized protein - Danio rerio (Zebrafish) - 7 TMS

9.A.14.13.12  Proteinase-activated receptor-2 of 397 aas and 7 TMSs (δ group), F2RL1, GPR11, PAR2, or PAR-2. Receptor for trypsin and trypsin-like enzymes coupled to G proteins. Its function is mediated through the activation of several signaling pathways including phospholipase C (PLC), intracellular calcium, mitogen-activated protein kinase (MAPK), I-kappaB kinase/NF-kappaB and Rho. It can also be transactivated by cleaved F2R/PAR1. It is involved in modulation of inflammatory responses and regulation of innate and adaptive immunity, and it acts as a sensor for proteolytic enzymes generated during infection (Krumm and Grisshammer 2015). PAR-2, the second member of the G protein-coupled PAR family, is irreversibly activated by trypsin or tryptase and then targeted to lysosomes for degradation. Intracellular presynthesized receptors stored at the Golgi apparatus repopulate the cell surface after trypsin stimulation, thereby leading to rapid resensitization to trypsin signaling (Luo et al. 2007). p24A, a type I transmembrane protein, controls ARF1-dependent resensitization of PAR-2 by influencing receptor trafficking (Luo et al. 2007).
  Example: PAR2 of Homo sapiens
  Protein: F2RL1 (P55085) - Proteinase-activated receptor 2 - Homo sapiens (Human) - 7 TMS - Cell membrane / Multi-pass membrane protein
  Structures: 5NDD, 5NDZ, 5NJ6

9.A.14.13.13  Neuropeptides B/W receptor type 2, Npbwr2 of 333 aas and 7 TMSs. Of the γ-group. Interacts specifically with a number of opioid ligands. Receptor for neuropeptides B and W, which may be involved in neuroendocrine system regulation, food intake and the organization of other signals (Krumm and Grisshammer 2015).
  Example: Npbwr2 of Homo sapiens
  Protein: NPBWR2 (P48146) - Neuropeptides B/W receptor type 2 - Homo sapiens (Human) - 7 TMS - Cell membrane / Multi-pass membrane protein

9.A.14.13.14  The KiSS receptor (KiSSR) or G-protein receptor 54. Receptor for metastin (kisspeptin-54 or kp-54), a C-terminally amidated peptide of KiSS1. KiSS1 is a metastasis suppressor protein that suppresses metastases in malignant melanomas and in some breast carcinomas without affecting tumorigenicity. Kisspeptin and GABA interact to modulate secretion and reproduction (Di Giorgio et al. 2019).
  Example: KiSS receptor of Homo sapiens [Animals]
  Protein: KISS1R (Q969F8) - KiSS-1 receptor - Homo sapiens (Human) - 7 TMS - Cell membrane / Multi-pass membrane protein

9.A.14.13.15  Chemokine-like receptor 1, Cmklr1, of 373 aas and 7 TMSs. Receptor for the chemoattractant, adipokine chemerin/RARRES2, and for the omega-3 fatty acid-derived molecule, resolvin E1. Interaction with RARRES2 induces activation of intracellular signaling molecules leading to multifunctional effects, e.g., reduction of immune responses, enhancment of adipogenesis and angionesis. Resolvin E1 down-regulates cytokine production in macrophages. Positively regulates adipogenesis and adipocyte metabolism (Krumm and Grisshammer 2015). Genetic and epigenetic insights into the chemokines and their receptors have been reviewed (Xu et al. 2023). Aquaporin-8 ameliorates hepatic steatosis through the farnesoid X receptor in obese mice (Xiang et al. 2023).
  Protein: CMKLR1 (Q99788) - Chemerin-like receptor 1 - Homo sapiens (Human) - 7 TMS - Cell membrane / Multi-pass membrane protein

9.A.14.13.16  The P2Y purinoreceptor 2, P2Y2 of 377 aas and 7 TMSs. Receptor for ATP and UTP coupled to G-proteins that activate a phosphatidylinositol-calcium second messenger system. The affinity range is UTP = ATP > ATP-gamma-S >> 2-methylthio-ATP = ADP. Plays a role in shedding (Pupovac and Sluyter 2016). There are eight mammalian P2Y receptor subtypes (P2Y1, P2Y2, P2Y4, P2Y6, P2Y11, P2Y12, P2Y13, and P2Y14), and they play a variety of roles in cell physiology (von Kügelgen and Hoffmann 2016). The 3-d x-ray structure of a P2Y2 receptor is known (Jacobson et al. 2015). Antagonists stabilize an ionic lock within the P2T1 receptor, but binding of ADP breaks this ionic lock, forming a continuous water channel that leads to P2Y1 receptor activation (Yuan et al. 2016).
  Example: P2Y2 of Homo sapiens
  Protein: P2RY2 (P41231) - P2Y purinoceptor 2 - Homo sapiens (Human) - 7 TMS - Cell membrane / Multi-pass membrane protein

9.A.14.13.17  Chemokine receptor type 4, CXCR4 of 352 aas and 7 TMSs. The majority of essential residues form a continuous intramolecular signaling chain through the transmembrane helices. This chain connects chemokine binding residues on the extracellular side of CXCR4 to G protein-coupling residues on its intracellular side. Integrated into a cohesive model of signal transmission, these CXCR4 residues cluster into five functional groups that mediate (i) chemokine engagement, (ii) signal initiation, (iii) signal propagation, (iv) microswitch activation, and (v) G protein coupling. Propagation of the signal passes through a "hydrophobic bridge" on helix VI (Wescott et al. 2016).
  Example: CXCR4 of Homo sapiens
  Protein: CXCR4 (P61073) - C-X-C chemokine receptor type 4 - Homo sapiens (Human) - 7 TMS
  Structures: 3odu, 3oe0, 3oe6, 2K03, 2K04, 2K05, 2N55, 3OE8, 3OE9, 4RWS

9.A.14.13.18  Mu-type opioid receptor, OPRM1 (OprM1) or MOR of 400 aas and 7 TMSs. Receptor for endogenous opioids such as beta-endorphin and endomorphin and for natural and synthetic opioids including morphine, heroin, DAMGO, fentanyl, etorphine, buprenorphin and methadone. Agonist binding to the receptor induces coupling to an inactive GDP-bound heterotrimeric G-protein complex and subsequent exchange of GDP for GTP in the G-protein alpha subunit leading to dissociation of the G-protein complex with the free GTP-bound G-protein alpha and the G-protein beta-gamma dimer activating downstream cellular effectors. The agonist- and cell type-specific activity is predominantly coupled to pertussis toxin-sensitive G(i) and G(o) G alpha proteins, GNAI1, GNAI2, GNAI3 and GNAO1 isoforms Alpha-1 and Alpha-2, and to a lesser extend to pertussis toxin-insensitive G alpha proteins GNAZ and GNA15. They mediate an array of downstream cellular responses, including inhibition of adenylate cyclase activity as well as both N-type and L-type calcium channels, and activation of inward rectifying potassium channels (Knapman and Connor 2015). Activation of the astrocytic μ-opioid receptor elicits fast glutamate release through TREK-1-containing K2P channel in hippocampal astrocytes (Woo et al. 2018).
  Example: OprM1 of Homo sapiens
  Protein: OPRM1 (P35372) - Mu-type opioid receptor - Homo sapiens (Human) - 7 TMS - Cytoplasm
  Structures: 5c1m

9.A.14.13.19  The G-protein-coupled estrogen receptor, GPER (Gpr30; GPER1) of 375 aas and 7 TMSs. GPER binds to 17-beta-estradiol (E2) with high affinity and aldosterone with lower affinity, leading to rapid and transient activation of numerous intracellular signaling pathways. Activating GPR30 by estrogen results in intracellular calcium mobilization and synthesis of phosphatidylinositol 3,4,5-trisphosphate in the nucleus. Thus, GPR30 represents an intracellular transmembrane estrogen receptor that may contribute to normal estrogen physiology as well as pathophysiology. It stimulates cAMP production, calcium mobilization and tyrosine kinase Src (Gros et al. 2013; Gaudet et al. 2015).
  Example: GPER of Homo sapiens
  Protein: GPER1 (Q99527) - G protein-coupled estrogen receptor 1 - Homo sapiens (Human) - 7 TMS - Nucleus

9.A.14.13.20  Prosaposin receptor, Gpr37 of 613 aas and 7 TMSs. Receptor for the neuroprotective and glioprotective factor, prosaposin. Ligand binding induces endocytosis, followed by an ERK phosphorylation cascade (Meyer et al. 2013).
  Example: Prosaposin receptor of Homo sapiens
  Protein: GPR37 (O15354) - Prosaposin receptor GPR37 - Homo sapiens (Human) - 7 TMS - Cell membrane / Multi-pass membrane protein

9.A.14.13.21  Prorelaxin receptor RXFP3 (RLN3R1, SALPR) of 469 aas and 7 TMSs. Relaxin is an ovarian hormone that acts with estrogen to produce dilatation of the birth canal in many mammals. Cholesterol modulates the binding properties of human RXFP3 with its ligands, enhancing that of some, and decreasing that of others (Wang et al. 2018).
  Example: RXFP3 of Homo sapiens
  Protein: RXFP3 (Q9NSD7) - Relaxin-3 receptor 1 - Homo sapiens (Human) - 7 TMS - Cell membrane / Multi-pass membrane protein

9.A.14.13.22  P2Y1 purinoceptor of 373 aas and 7 TMSs. Receptor for extracellular adenine nucleotides such as ATP and ADP. In platelets binding to ADP leads to mobilization of intracellular calcium ions via activation of phospholipase C, a change in platelet shape, and probably to platelet aggregation (Jin et al. 1998).
  Example: P2Y1 of Homo sapiens
  Protein: P2RY1 (P47900) - P2Y purinoceptor 1 - Homo sapiens (Human) - 7 TMS - Cell membrane / Multi-pass membrane protein
  Structures: 4XNV, 4XNW

9.A.14.13.23  Receptor for somatostatin-14 and -28 of 418 aas and 7 TMSs, SSTR3. This receptor is coupled via pertussis toxin sensitive G proteins to inhibition of adenylyl cyclase (Yamada et al. 1992). Motility and signaling functions of the primary cilium require a unique protein and lipid composition that is determined by gating mechanisms localized at the base of the cilium, and SSTR3 plays a direct role (Takao et al. 2017). B9D1, AHI1, and the N termini of NPHP4 and NPHP5 interact with SSTR3 and thus spatially map to the outer region of the ciliary gating zone.
  Example: SSTR3 of Homo sapiens
  Protein: SSTR3 (P32745) - Somatostatin receptor type 3 - Homo sapiens (Human) - 7 TMS - Cell membrane / Multi-pass membrane protein

9.A.14.13.24  Long neuropeptide F receptor (NPFR) isoform 1 of 390 aas and 7 TMSs. NPFR may play roles within the CNS in digestion and possibly egg production and/or egg development in R. prolixus (Sedra et al. 2018).
  Example: NPFR of Rhodnius prolixus
  Protein: AKO62910.1 - long neuropeptide F receptor isoform 1 - Rhodnius prolixus - 6 TMS

9.A.14.13.25  G-protein coupled receptor 139, GPR139, GPRG1 or PGR3, of 353 aas and 7 TMSs. It is an orphan receptor that seems to act through a G(q/11)-mediated pathway. GPR139 and the dopamine D2 receptor co-express in the same cells of the brain and may functionally interact (Wang et al. 2019). Loss of GPR139 enhanced effects of morphine in mice but reduced withdrawal effects (Wang et al. 2019). It is a regulator of opioid receptors (Lindsay and Scherrer 2019).
  Example: GPR139 of Homo sapiens
  Protein: GPR139 (Q6DWJ6) - Probable G protein-coupled receptor 139 - Homo sapiens (Human) - 8 TMS - Cell membrane / Multi-pass membrane protein

9.A.14.13.26  C5a anaphylatoxin chemotactic receptor 1 of 350 aas and 7 TMSs. Receptor for the chemotactic and inflammatory peptide anaphylatoxin C5a (Robertson et al. 2018).
  Example: C5a anaphylatoxin receptor of Homo sapiens
  Protein: C5AR1 (P21730) - C5a anaphylatoxin chemotactic receptor 1 - Homo sapiens (Human) - 7 TMS - Cell membrane / Multi-pass membrane protein
  Structures: 5O9H, 6C1Q, 6C1R

9.A.14.13.27  Receptor for bradykinin of 392 aas and 7 TMSs. It is associated with G proteins that activate a phosphatidylinositol-calcium second messenger system (Tang et al. 2018).
  Example: Bradykinin receptor of Homo sapiens
  Protein: BDKRB2 (P30411) - B2 bradykinin receptor - Homo sapiens (Human) - 7 TMS - Cell membrane / Multi-pass membrane protein

9.A.14.13.28  Putative biopolymer transport system, comprising a probable proton channel, ExbB/ExbD (Slr0677/Slr0678). These proteins energize one or more outer membrane receptors (1.B.14); probably involved in iron-siderophore uptake. ExbD interacts directly with TonB (TC# 2.C.1.3.1) (Qiu et al. 2018).
  Example: ExbB/ExbD of Synechocystis sp. (strain PCC 6803 / Kazusa)
  Protein: FPR1 (P79241) - N-formyl peptide receptor 1 - Pan troglodytes (Chimpanzee) - 7 TMS - Cell membrane / Multi-pass membrane protein

9.A.14.13.29  Free fatty acid receptor-4, FFAR4, or GPR120, of 361 aas and 7 TMSs. GPR120 is a long-chain fatty acid receptor that stimulates incretin hormone release from colonic endocrine cells and is implicated in macrophage and adipocyte function (Watson et al. 2012). Cryo-EM structures have revealed how fatty acid hormones bind the orthosteric site within the 7 TMS domain within GPCRs (Mao et al. 2023). FFAR4 is a regulator of food and water intake (Apuschkin et al. 2024).
  Example: FFAR4 of Homo sapiens
  Protein: FFAR4 (Q5NUL3) - Free fatty acid receptor 4 - Homo sapiens (Human) - 7 TMS - Cell membrane / Multi-pass membrane protein

9.A.14.13.30  Free fatty acid receptor-1, FFAR1 or GPR40, of 300 aas and 7 TMSs. G-protein coupled receptor for medium and long chain saturated and unsaturated fatty acids that plays an important role in glucose homeostasis (Briscoe et al. 2003). Fatty acid binding increases glucose-stimulated insulin secretion, and may also enhance the secretion of glucagon-like peptide 1 (GLP-1) (Suckow et al. 2014). May also play a role in bone homeostasis; receptor signaling activates pathways that inhibit osteoclast differentiation (Philippe et al. 2016). Ligand binding leads to a conformation change that triggers signaling via G-proteins that activate phospholipase C, leading to an increase of the intracellular calcium concentration (Li et al. 2020). The receptor is strongly activated by gamma-linolenic acid, while myristate gives a lower response. It is also activated by phytanic acid and pristanic acid (Kruska and Reiser 2011).
  Example: FFAR1 of Homo sapiens
  Protein: FFAR1 (O14842) - Free fatty acid receptor 1 - Homo sapiens (Human) - 7 TMS - Cell membrane / Multi-pass membrane protein
  Structures: 4PHU, 5KW2, 5TZR, 5TZY

9.A.14.13.31  Platelet P2Y purinoceptor 12, P2Y12 or P2YR12, of 342 aas and 7 TMSs. It is a receptor for ADP and ATP coupled to G-proteins that inhibit the adenylyl cyclase second messenger system. It is not activated by UDP and UTP. It is required for normal platelet aggregation and blood coagulation (Hollopeter et al. 2001). Clopidogrel is a potent antithrombotic drug that targets the P2Y12 receptor and inhibits ADP-induced platelet aggregation (Herbert and Savi 2003). The structure has been determined (Zhang et al. 2014) with and without agonist (Zhang et al. 2014). KDKE is a conserved functional motif for sugar binding in both P2Y14 and P2Y purinoceptor 12 (P2Y12), and three sugar nucleotides as agonists of P2Y12 have been identified (Zhao et al. 2023).
  Example: P2Y12 of Homo sapiens (Human)
  Protein: P2RY12 (Q9H244) - P2Y purinoceptor 12 - Homo sapiens (Human) - 7 TMS - Cell membrane / Multi-pass membrane protein
  Structures: 4NTJ, 4PXZ, 4PY0

9.A.14.13.32  Kappa-opioid receptor, KOR, of 380 aas and 7 TMSs. Sperm-specific protein changes occur downstream of KOR in human spermatozoa (Urizar-Arenaza et al. 2019). It functions as a receptor for endogenous alpha-neoendorphins and dynorphins, but has low affinity for beta-endorphins. It also functions as a receptor for the psychoactive diterpene salvinorin A. Ligand binding causes a conformation change that triggers signaling via G proteins and modulates the activity of down-stream effectors, such as adenylate cyclase (Wu et al. 2012). Co-targeting the kappa opioid receptor and dopamine transporter reduces motivation to self-administer cocaine and partially reverses dopamine system dysregulation (Estave et al. 2024).
  Example: Kappa opioid receptor, KOR, of Homo sapiens
  Protein: OPRK1 (P41145) - Kappa-type opioid receptor - Homo sapiens (Human) - 7 TMS - Cell membrane / Multi-pass membrane protein
  Structures: 4DJH, 6B73, 6VI4

9.A.14.13.33  Neuropeptide Y receptor type 2, NPYR2, of 381 aas and 7 TMSs. It is a receptor for neuropeptide Y and peptide YY. The rank order of affinity of this receptor for pancreatic polypeptides is PYY > NPY > PYY (3-36) > NPY (2-36) > [Ile-31, Gln-34] PP > [Leu-31, Pro-34] NPY > PP, [Pro-34] PYY and NPY free acid. Neuropeptide Y (NPY) and NPY receptors are widely expressed in the central nervous system, including the retina. Retinal cells express this peptide and its receptors (Y1, Y2, Y4 and/or Y5), and NPY is expressed in the retina of various mammalian and non-mammalian species. Its early expression strongly suggests that NPY may be involved in the development of retinal circuitry. NPY inhibits the increase in [Ca2+]i, triggered by elevated KCl in retinal neurons, due to inhibition of Ca2+ channels, and it protects retinal neural cells against toxic insults while inducing the proliferation of retinal progenitor cells. Santos-Carvalho et al. 2014 reviewed the roles of NPY in the retina, specifically proliferation, neuromodulation and neuroprotection. Alterations in the NPY system in the retina might contribute to the pathogenesis of retinal degenerative diseases, such as diabetic retinopathy and glaucoma.
  Example: YPN2 of Homo sapiens
  Protein: NPY2R (P49146) - Neuropeptide Y receptor type 2 - Homo sapiens (Human) - 7 TMS - Cell membrane / Multi-pass membrane protein

9.A.14.13.34  The Duffy antigen, DARC or ACKR1, FY, GPD, of 336 aas and 7 TMSs. It is an atypical chemokine receptor that controls chemokine levels and localization via high-affinity chemokine binding that is uncoupled from classic ligand-driven signal transduction cascades, resulting instead in chemokine sequestration, degradation, or transcytosis. It is also known as interceptor (internalizing receptor) or chemokine-scavenging receptor or chemokine decoy receptor. Almost the entire populations of DARC and three other transmembrane proteins are immobilized by either the incorporation within large multiprotein complexes or entrapment within the protein network of the cortical spectrin cytoskeleton (Kodippili et al. 2020).
  Example: DARC of Homo sapiens
  Protein: ACKR1 (Q16570) - Atypical chemokine receptor 1 - Homo sapiens (Human) - 7 TMS - Early endosome

9.A.14.13.35  Atypical chemokine receptor, C5aR2, that controls chemokine levels and localization via high-affinity chemokine binding that is uncoupled from classic ligand-driven signal transduction cascades, resulting instead in chemokine sequestration, degradation, or transcytosis. It is also known as interceptor (internalizing receptor) or chemokine-scavenging receptor or chemokine decoy receptor. Acts as a receptor for chemokines including CCL2, CCL3, CCL3L1, CCL4, CCL5, CCL7, CCL8, CCL11, CCL13, CCL17, CCL22, CCL23, CCL24, SCYA2/MCP-1, SCY3/MIP-1-alpha, SCYA5/RANTES and SCYA7/MCP-3. Upon active ligand stimulation, it activates a beta-arrestin 1 (ARRB1)-dependent, G protein-independent signaling pathway that results in the phosphorylation of the actin-binding protein cofilin (CFL1) through a RAC1-PAK1-LIMK1 signaling pathway. Activation of this pathway results in up-regulation of ACKR2 from endosomal compartment to cell membrane, increasing its efficiency in chemokine uptake and degradation (McKimmie et al. 2013; Borroni et al. 2013).
  Example: D6R of Homo sapiens
  Protein: ACKR2 (O00590) - Atypical chemokine receptor 2 - Homo sapiens (Human) - 7 TMS - Early endosome

9.A.14.13.36  Somatostatin receptor type 1, SSTR1, of 391 aas and 7 TMSs. Prostate-specific membrane antigen, Lutetium-177, is a transmembrane protein found predominately on the prostate epithelium and is expressed at high levels in prostate cancer. It's properties have been reviewed (Jia et al. 2022).
  Example: SSTR1 of Homo sapiens
  Protein: SSTR1 (P30872) - Somatostatin receptor type 1 - Homo sapiens (Human) - 7 TMS - Cell membrane / Multi-pass membrane protein

9.A.14.13.37  Protease-activated receptor_1 of 425 aas and 7 TMSs, PAR1, F2R, CF2R. It activates the KCNN3 channel. Dextran sodium sulfate (DSS) treatment causes loss of transient relaxations due to downregulation of SK3 channels (TC#1.A.1.16.7) and may increase contractile responses due to increased Ca2+ sensitization of smooth muscle cells via PAR1 activation (Sung et al. 2022).
  Example: PAR1 of Homo sapiens [().]
  Protein: F2R (P25116) - Proteinase-activated receptor 1 - Homo sapiens (Human) - 7 TMS - Cell membrane / Multi-pass membrane protein

9.A.14.13.38  Prokineticin receptor 1 (ProKR1) of 393 aas and 7 TMSs. Receptor for prokineticin 1. It is exclusively coupled to the G(q) subclass of heteromeric G proteins. Activation leads to mobilization of calcium, stimulation of phosphoinositide turnover and activation of p44/p42 mitogen-activated protein kinase. It may play a role during early pregnancy (Evans et al. 2008). It is 87% identical to ProKR2, a receptor that binds the ligand prokineticin 2, involved in pleasant touch (Liu et al. 2022).
  Example: ProKR1 of Homo sapiens
  Protein: PROKR1 (Q8TCW9) - Prokineticin receptor 1 - Homo sapiens (Human) - 7 TMS - Cell membrane / Multi-pass membrane protein

9.A.14.13.39  N-arachidonyl glycine receptor, GPR18, of 331 aas and 7 TMSs. It is a receptor for endocannabinoid N-arachidonyl glycine (NAGly) (Flegel et al. 2016). It can also be activated by plant-derived and synthetic cannabinoid agonists (Console-Bram et al. 2014). The activity of this receptor is mediated by G proteins which inhibit adenylyl cyclase (Kohno et al. 2006). It may contribute to the regulation of the immune system.
  Example: GPR18 of Homo sapiens
  Protein: GPR18 (Q14330) - N-arachidonyl glycine receptor - Homo sapiens (Human) - 7 TMS - Cell membrane / Multi-pass membrane protein

9.A.14.13.40  G-protein-coupled receptor 183, GPR183, of 361 aas and 7 TMSs. This G-protein-coupled receptor is expressed in lymphocytes. It acts as a chemotactic receptor for B-cells, T-cells, splenic dendritic cells, monocytes/macrophages and astrocytes. It is a receptor for oxysterol 7-alpha,25-dihydroxycholesterol (7-alpha,25-OHC) and other related oxysterols (Hannedouche et al. 2011, Zhang et al. 2012). It mediates cell positioning and movement of a number of cells by binding the 7-alpha,25-OHC ligand that forms a chemotactic gradient. Binding of 7-alpha,25-OHC mediates the correct localization of B-cells during humoral immune responses. GPR183 is a chemotactic receptor with a function in the immune system, association with a variety of diseases. It recognizes ligands with diverse physicochemical properties, as both the endogenous oxysterol ligand 7α,25-OHC and synthetic molecules can activate the G protein pathway of the receptor. Ligand entry pathways control the chemical space recognized by GPR183 (Kjær et al. 2023).
  Example: GPR183 of Homo sapiens
  Protein: GPR183 (P32249) - G protein-coupled receptor 183 - Homo sapiens (Human) - 7 TMS - Cell membrane / Multi-pass membrane protein

9.A.14.13.41  Type 2 angiotensin II receptor, AGTR2, of 363 aas and 7 TMSs.
  Example: AGTR2 of Homo sapiens
  Protein: AGTR2 (P50052) - Type-2 angiotensin II receptor - Homo sapiens (Human) - 7 TMS - Cell membrane / Multi-pass membrane protein

9.A.14.13.42  G-protein receptor 20, Gpr20, of 358 aas and 7 TMSs. It is an orphan receptor with constitutive G(i) signaling activity that activate cyclic AMP (Hase et al. 2008). Its ortholog may play a role in milk production in cows (Persichilli et al. 2023).
  Example: GPR20 of Homo sapiens
  Protein: GPR20 (Q99678) - G protein-coupled receptor 20 - Homo sapiens (Human) - 7 TMS - Cell membrane / Multi-pass membrane protein

9.A.14.13.43  Hydroxycarboxylic acid receptor 3, HCAR3, of 387 aas and 7 TMSs. It is a receptor for 3-OH-octanoid acid and mediates a negative feedback regulation of adipocyte lipolysis to counteract prolipolytic influences under conditions of physiological or pathological increases in beta-oxidation rates. It acts as a low affinity receptor for nicotinic acid, but this pharmacological effect requires nicotinic acid doses that are much higher than those provided by a normal diet (Wise et al. 2003; Ahmed et al. 2009). GPR109A interacts with hippuric acid (Bhandari et al. 2022).
  Example: HCAR3 of Homo sapiens
  Protein: HCAR3 (P49019) - Hydroxycarboxylic acid receptor 3 - Homo sapiens (Human) - 7 TMS - Cell membrane / Multi-pass membrane protein

9.A.14.13.44  n-Formyl peptide receptor-2, FRP2, of 351 aas and 7 TMSs, is a G-protein receptor. It is a Low affinity receptor for N-formyl-methionyl peptides, which are powerful neutrophil chemotactic factors (Ye et al. 1992). Binding of FMLP to the receptor causes activation of neutrophils. This response is mediated via a G-protein that activates a phosphatidylinositol-calcium second messenger system (Ye et al. 1992). The activation of LXA4R could result in an anti-inflammatory outcome counteracting the actions of pro-inflammatory signals such as LTB4 (leukotriene B4) (Gronert et al. 1998). It is also a receptor for the chemokine-like protein FAM19A5, mediating FAM19A5-stimulated macrophage chemotaxis and the inhibitory effect on TNFSF11/RANKL-induced osteoclast differentiation. It also acts as a receptor for humanin (Harada et al. 2004). FPR2 agonist AnxA1 treatment resulted in the upregulation of the FPR2/p-ERK(1/2)/DUSP1/CD36 signaling pathway (Flores et al. 2023).
  Example: FRP2 of Homo sapiens
  Protein: FPR2 (P25090) - N-formyl peptide receptor 2 - Homo sapiens (Human) - 7 TMS - Cell membrane / Multi-pass membrane protein

9.A.14.13.45  GPR4 of 362 aas and 7 TMSs. It is a proton-sensing G-protein coupled receptor that couples to multiple intracellular signaling pathways (Chen et al. 2011). It could potentially be used as therapeutic targets and diagnostic biomarkers for the development of novel broad spectrum therapeutic agents (Jia et al. 2023).
  Example: GPR4 of Homo sapiens
  Protein: GPR4 (P46093) - G protein-coupled receptor 4 - Homo sapiens (Human) - 7 TMS - Cell membrane / Multi-pass membrane protein